Reaction: 2 PMF [side 1] + sulfadiazine [side 2] = 2 PMF [side 2] + sulfadiazine [side 1]
Mass and charge balanced. Transport between compartments.
Compounds:
- PMF (MNXM01; mnx:PMF), H, charge 1, SMILES [H+]
- sulfadiazine (MNXM1107889; chebi:9328), C10H10N4O2S, charge 0, SMILES NC1=CC=C(S(=O)(=O)NC2=NC=CC=N2)C=C1

The same reaction in each source database:
- MetaCyc: sulfadiazine [inside] + 2 H+ [outside] <=> 2 H+ [inside] + sulfadiazine [outside]

Names: sulfadiazine:proton antiport

Source identifiers: MetaCyc TRANS-RXN0-493
MetaNetX MNXR192502
